PUS1 (Homo sapiens): relations recorded in Comparative Toxicogenomics Database
Pathway Commons computed the links between genes from records about chemicals. Many just mean that two genes share a chemical or a treatment in the cited papers.

PUS1 has its expression controlled by PIK3CA [PMID 20453058].
PUS1 has its state changed by OGA.
PUS1 is affected by 17beta-estradiol [PMID 20106945, 23019147, 31614463]; 2-methylcholine [PMID 21179406]; 3,3',4,4',5-pentachlorobiphenyl [PMID 19692669]; 4,4'-sulfonyldiphenol [PMID 31945527]; Arsenic [PMID 25304211]; FR900359 [PMID 37730182]; N(alpha)-methyl-L-tryptophan [PMID 31054353]; N,N,N',N'-tetrakis(2-pyridylmethyl)ethylenediamine [PMID 12756304]; acetylsalicylic acid [PMID 15456535]; acrolein [PMID 32699268]; aflatoxin B1 [PMID 20106945]; alpha-pinene [PMID 32699268]; atrazine [PMID 22378314]; azoxystrobin [PMID 33512557]; benzo[e]pyrene [PMID 30157460]; benzoates [PMID 29472718]; bisphenol A [PMID 37567409]; copper(II) sulfate [PMID 19549813]; coumarin [PMID 35688186]; cyclosporin A [PMID 20106945]; cylindrospermopsin [PMID 24921660]; diazinon [PMID 22964155]; dioxygen [PMID 26516004]; disodium selenite [PMID 18175754]; enzyme inhibitor [PMID 23301498].
PUS1 is affected by ethyl methanesulfonate [PMID 23649840]; formaldehyde [PMID 23649840]; genistein [PMID 23019147]; ivermectin [PMID 32959892]; methapyrilene [PMID 30157460]; methyl methanesulfonate [PMID 23649840]; ozone [PMID 32699268]; perfluorononanoic acid [PMID 32588087]; perfluorooctanoic acid [PMID 26879310]; picoxystrobin [PMID 33512557]; ribonucleotide; rotenone [PMID 33512557]; silicon dioxide [PMID 25895662]; sunitinib [PMID 31533062]; trichostatin A [PMID 28542535]; urethane [PMID 28818685]; valproic acid [PMID 23179753, 29154799]; volatile organic compound [PMID 32699268]; vorinostat [PMID 22083351].